Organism: Nostoc sp. (strain PCC 7120 / SAG 25.82 / UTEX 2576)

Member: Apolipoprotein N-acyltransferase, gene lnt (all0859), UniProt Q8YYI9, EC 2.3.1.269
  N-terminal S-1,2-diacyl-sn-glyceryl-L-cysteinyl-[lipoprotein] + a glycerophospholipid = N-acyl-S-1,2-diacyl-sn-glyceryl-L-cysteinyl-[lipoprotein] + a 2-acyl-sn-glycero-3-phospholipid + H(+) [RHEA:48228]
  Location: Cell inner membrane; Multi-pass membrane protein
  Evidence for the pathway: by sequence model

Pathway: lipoprotein biosynthesis (N-acyl transfer) (protein modification) in Nostoc sp. (strain PCC 7120 / SAG 25.82 / UTEX 2576).
